Curated chemical-gene interactions, Comparative Toxicogenomics Database
Organism: Apis mellifera

Effects on cell and tissue processes:
- the compound analog results in increased xenobiotic metabolic process, in Intestines (PMID 23630255)

Compound: pinobanksin (MeSH C108261)
